Ortholog: nicotinate phosphoribosyltransferase
KEGG ortholog K00763
Symbol: pncB, NAPRT1
EC: 6.3.4.21

Reactions catalysed
  Nicotinate D-ribonucleotide + Diphosphate + ADP + Orthophosphate <=> Nicotinate + 5-Phospho-alpha-D-ribose 1-diphosphate + ATP + H2O + H+ (R01724)

Pathways
  Nicotinate and nicotinamide metabolism (map00760)
  Metabolic pathways (map01100)
  Biosynthesis of cofactors (map01240)

Functional classification
  Enzymes > 6. Ligases > 6.3  Forming carbon-nitrogen bonds > 6.3.4  Other carbon-nitrogen ligases > 6.3.4.21  nicotinate phosphoribosyltransferase

Genes in model organisms
  Homo sapiens (human): NAPRT
  Mus musculus (house mouse): Naprt
  Drosophila melanogaster (fruit fly): Naprt
  Caenorhabditis elegans (nematode): nprt-1
  Saccharomyces cerevisiae (budding yeast): NPT1
  Arabidopsis thaliana (thale cress): NAPRT2, NAPRT1
  Escherichia coli K-12 MG1655: pncB
  Bacillus subtilis subsp. subtilis 168: yueK
  Rattus norvegicus (rat): Naprt
  Danio rerio (zebrafish): naprt
  Schizosaccharomyces pombe (fission yeast): npt1
  Oryza sativa japonica (Japanese rice): 4334711, 4335862
  Mycobacterium tuberculosis H37Rv: pncB2, pncB1
  Pseudomonas aeruginosa PAO1: pncB2, pncB1

Cross-references
  COG: COG1488
  GO: 0004516

References
  Hara N et al. Elevation of cellular NAD levels by nicotinic acid and involvement of nicotinic acid phosphoribosyltransferase in human cells. J Biol Chem 282:24574-82 (2007) doi:10.1074/jbc.M610357200
  Wubbolts MG et al. Variation of cofactor levels in Escherichia coli. Sequence analysis and expression of the pncB gene encoding nicotinic acid phosphoribosyltransferase. J Biol Chem 265:17665-72 (1990) PMID:2211655
